4-(5-benzo(1,3)dioxol-5-yl-4-pyridin-2-yl-1H-imidazol-2-yl)benzamide (part 52 of 119)
Homo sapiens, Comparative Toxicogenomics Database, MeSH C459179

- [NOG protein co-treated with trichostatin A co-treated with dorsomorphin co-treated with 4-(5-benzo(1,3)dioxol-5-yl-4-pyridin-2-yl-1H-imidazol-2-yl)benzamide] results in increased expression of HSPG2 mRNA (PMID 27188386)
- [NOG protein co-treated with mercuric bromide co-treated with dorsomorphin co-treated with 4-(5-benzo(1,3)dioxol-5-yl-4-pyridin-2-yl-1H-imidazol-2-yl)benzamide] results in increased expression of HSPH1 mRNA (PMID 27188386)
- [NOG protein co-treated with methylmercuric chloride co-treated with dorsomorphin co-treated with 4-(5-benzo(1,3)dioxol-5-yl-4-pyridin-2-yl-1H-imidazol-2-yl)benzamide] results in increased expression of HSPH1 mRNA (PMID 27188386)
- [NOG protein co-treated with p-Chloromercuribenzoic Acid co-treated with dorsomorphin co-treated with 4-(5-benzo(1,3)dioxol-5-yl-4-pyridin-2-yl-1H-imidazol-2-yl)benzamide] results in increased expression of HSPH1 mRNA (PMID 27188386)
- [NOG protein co-treated with entinostat co-treated with dorsomorphin co-treated with 4-(5-benzo(1,3)dioxol-5-yl-4-pyridin-2-yl-1H-imidazol-2-yl)benzamide] results in decreased expression of HTATIP2 mRNA (PMID 27188386)
- [NOG protein co-treated with mercuric bromide co-treated with dorsomorphin co-treated with 4-(5-benzo(1,3)dioxol-5-yl-4-pyridin-2-yl-1H-imidazol-2-yl)benzamide] results in increased expression of HTATIP2 mRNA (PMID 27188386)
- [NOG protein co-treated with methylmercuric chloride co-treated with dorsomorphin co-treated with 4-(5-benzo(1,3)dioxol-5-yl-4-pyridin-2-yl-1H-imidazol-2-yl)benzamide] results in increased expression of HTATIP2 mRNA (PMID 27188386)
- [NOG protein co-treated with p-Chloromercuribenzoic Acid co-treated with dorsomorphin co-treated with 4-(5-benzo(1,3)dioxol-5-yl-4-pyridin-2-yl-1H-imidazol-2-yl)benzamide] results in increased expression of HTATIP2 mRNA (PMID 27188386)
- [NOG protein co-treated with Phenylmercuric Acetate co-treated with dorsomorphin co-treated with 4-(5-benzo(1,3)dioxol-5-yl-4-pyridin-2-yl-1H-imidazol-2-yl)benzamide] results in increased expression of HTATIP2 mRNA (PMID 27188386)
- [NOG protein co-treated with trichostatin A co-treated with dorsomorphin co-treated with 4-(5-benzo(1,3)dioxol-5-yl-4-pyridin-2-yl-1H-imidazol-2-yl)benzamide] results in decreased expression of HTATSF1 mRNA (PMID 27188386)
- [NOG protein co-treated with Phenylmercuric Acetate co-treated with dorsomorphin co-treated with 4-(5-benzo(1,3)dioxol-5-yl-4-pyridin-2-yl-1H-imidazol-2-yl)benzamide] results in decreased expression of HTR2C mRNA (PMID 27188386)
- [NOG protein co-treated with entinostat co-treated with dorsomorphin co-treated with 4-(5-benzo(1,3)dioxol-5-yl-4-pyridin-2-yl-1H-imidazol-2-yl)benzamide] results in increased expression of HTR3A mRNA (PMID 27188386)
- [NOG protein co-treated with mercuric bromide co-treated with dorsomorphin co-treated with 4-(5-benzo(1,3)dioxol-5-yl-4-pyridin-2-yl-1H-imidazol-2-yl)benzamide] results in decreased expression of HTRA1 mRNA (PMID 27188386)
- [NOG protein co-treated with p-Chloromercuribenzoic Acid co-treated with dorsomorphin co-treated with 4-(5-benzo(1,3)dioxol-5-yl-4-pyridin-2-yl-1H-imidazol-2-yl)benzamide] results in decreased expression of HTRA1 mRNA (PMID 27188386)
- [NOG protein co-treated with Phenylmercuric Acetate co-treated with dorsomorphin co-treated with 4-(5-benzo(1,3)dioxol-5-yl-4-pyridin-2-yl-1H-imidazol-2-yl)benzamide] results in decreased expression of HTRA1 mRNA (PMID 27188386)
- [NOG protein co-treated with Valproic Acid co-treated with dorsomorphin co-treated with 4-(5-benzo(1,3)dioxol-5-yl-4-pyridin-2-yl-1H-imidazol-2-yl)benzamide] results in decreased expression of HTRA3 mRNA (PMID 27188386)
- [NOG protein co-treated with p-Chloromercuribenzoic Acid co-treated with dorsomorphin co-treated with 4-(5-benzo(1,3)dioxol-5-yl-4-pyridin-2-yl-1H-imidazol-2-yl)benzamide] results in decreased expression of HYCC1 mRNA (PMID 27188386)
- [NOG protein co-treated with trichostatin A co-treated with dorsomorphin co-treated with 4-(5-benzo(1,3)dioxol-5-yl-4-pyridin-2-yl-1H-imidazol-2-yl)benzamide] results in decreased expression of HYMAI mRNA (PMID 27188386)
- [NOG protein co-treated with Valproic Acid co-treated with dorsomorphin co-treated with 4-(5-benzo(1,3)dioxol-5-yl-4-pyridin-2-yl-1H-imidazol-2-yl)benzamide] results in increased expression of ICA1 mRNA (PMID 27188386)
- [NOG protein co-treated with methylmercuric chloride co-treated with dorsomorphin co-treated with 4-(5-benzo(1,3)dioxol-5-yl-4-pyridin-2-yl-1H-imidazol-2-yl)benzamide] results in decreased expression of ICA1L mRNA (PMID 27188386)
- [NOG protein co-treated with entinostat co-treated with dorsomorphin co-treated with 4-(5-benzo(1,3)dioxol-5-yl-4-pyridin-2-yl-1H-imidazol-2-yl)benzamide] results in increased expression of ICAM1 mRNA (PMID 27188386)
- [NOG protein co-treated with Panobinostat co-treated with dorsomorphin co-treated with 4-(5-benzo(1,3)dioxol-5-yl-4-pyridin-2-yl-1H-imidazol-2-yl)benzamide] results in increased expression of ICAM1 mRNA (PMID 27188386)
- [NOG protein co-treated with p-Chloromercuribenzoic Acid co-treated with dorsomorphin co-treated with 4-(5-benzo(1,3)dioxol-5-yl-4-pyridin-2-yl-1H-imidazol-2-yl)benzamide] results in increased expression of ICAM1 mRNA (PMID 27188386)
- [NOG protein co-treated with entinostat co-treated with dorsomorphin co-treated with 4-(5-benzo(1,3)dioxol-5-yl-4-pyridin-2-yl-1H-imidazol-2-yl)benzamide] results in increased expression of ICAM3 mRNA (PMID 27188386)
- [NOG protein co-treated with Panobinostat co-treated with dorsomorphin co-treated with 4-(5-benzo(1,3)dioxol-5-yl-4-pyridin-2-yl-1H-imidazol-2-yl)benzamide] results in increased expression of ICAM3 mRNA (PMID 27188386)
- [NOG protein co-treated with Phenylmercuric Acetate co-treated with dorsomorphin co-treated with 4-(5-benzo(1,3)dioxol-5-yl-4-pyridin-2-yl-1H-imidazol-2-yl)benzamide] results in increased expression of ICAM3 mRNA (PMID 27188386)
- [NOG protein co-treated with Valproic Acid co-treated with dorsomorphin co-treated with 4-(5-benzo(1,3)dioxol-5-yl-4-pyridin-2-yl-1H-imidazol-2-yl)benzamide] results in increased expression of ICAM3 mRNA (PMID 27188386)
- [NOG protein co-treated with Vorinostat co-treated with dorsomorphin co-treated with 4-(5-benzo(1,3)dioxol-5-yl-4-pyridin-2-yl-1H-imidazol-2-yl)benzamide] results in increased expression of ICAM3 mRNA (PMID 27188386)
- [NOG protein co-treated with entinostat co-treated with dorsomorphin co-treated with 4-(5-benzo(1,3)dioxol-5-yl-4-pyridin-2-yl-1H-imidazol-2-yl)benzamide] results in increased expression of ICAM4 mRNA (PMID 27188386)
- [NOG protein co-treated with p-Chloromercuribenzoic Acid co-treated with dorsomorphin co-treated with 4-(5-benzo(1,3)dioxol-5-yl-4-pyridin-2-yl-1H-imidazol-2-yl)benzamide] results in decreased expression of ICE2 mRNA (PMID 27188386)
- [NOG protein co-treated with Phenylmercuric Acetate co-treated with dorsomorphin co-treated with 4-(5-benzo(1,3)dioxol-5-yl-4-pyridin-2-yl-1H-imidazol-2-yl)benzamide] results in decreased expression of ICE2 mRNA (PMID 27188386)
- [NOG protein co-treated with Valproic Acid co-treated with dorsomorphin co-treated with 4-(5-benzo(1,3)dioxol-5-yl-4-pyridin-2-yl-1H-imidazol-2-yl)benzamide] results in decreased expression of ICE2 mRNA (PMID 27188386)
- [NOG protein co-treated with entinostat co-treated with dorsomorphin co-treated with 4-(5-benzo(1,3)dioxol-5-yl-4-pyridin-2-yl-1H-imidazol-2-yl)benzamide] results in increased expression of ICMT-DT mRNA (PMID 27188386)
- [NOG protein co-treated with p-Chloromercuribenzoic Acid co-treated with dorsomorphin co-treated with 4-(5-benzo(1,3)dioxol-5-yl-4-pyridin-2-yl-1H-imidazol-2-yl)benzamide] results in increased expression of ICOSLG mRNA (PMID 27188386)
- [NOG protein co-treated with mercuric bromide co-treated with dorsomorphin co-treated with 4-(5-benzo(1,3)dioxol-5-yl-4-pyridin-2-yl-1H-imidazol-2-yl)benzamide] results in increased expression of ID1 mRNA (PMID 27188386)
- [NOG protein co-treated with methylmercuric chloride co-treated with dorsomorphin co-treated with 4-(5-benzo(1,3)dioxol-5-yl-4-pyridin-2-yl-1H-imidazol-2-yl)benzamide] results in increased expression of ID1 mRNA (PMID 27188386)
- [NOG protein co-treated with p-Chloromercuribenzoic Acid co-treated with dorsomorphin co-treated with 4-(5-benzo(1,3)dioxol-5-yl-4-pyridin-2-yl-1H-imidazol-2-yl)benzamide] results in increased expression of ID1 mRNA (PMID 27188386)
- [NOG protein co-treated with Phenylmercuric Acetate co-treated with dorsomorphin co-treated with 4-(5-benzo(1,3)dioxol-5-yl-4-pyridin-2-yl-1H-imidazol-2-yl)benzamide] results in increased expression of ID1 mRNA (PMID 27188386)
- [NOG protein co-treated with Valproic Acid co-treated with dorsomorphin co-treated with 4-(5-benzo(1,3)dioxol-5-yl-4-pyridin-2-yl-1H-imidazol-2-yl)benzamide] results in increased expression of ID2 mRNA (PMID 27188386)
- [NOG protein co-treated with belinostat co-treated with dorsomorphin co-treated with 4-(5-benzo(1,3)dioxol-5-yl-4-pyridin-2-yl-1H-imidazol-2-yl)benzamide] results in increased expression of ID4 mRNA (PMID 27188386)
- [NOG protein co-treated with Panobinostat co-treated with dorsomorphin co-treated with 4-(5-benzo(1,3)dioxol-5-yl-4-pyridin-2-yl-1H-imidazol-2-yl)benzamide] results in increased expression of ID4 mRNA (PMID 27188386)
- [NOG protein co-treated with Phenylmercuric Acetate co-treated with dorsomorphin co-treated with 4-(5-benzo(1,3)dioxol-5-yl-4-pyridin-2-yl-1H-imidazol-2-yl)benzamide] results in increased expression of ID4 mRNA (PMID 27188386)
- [NOG protein co-treated with Valproic Acid co-treated with dorsomorphin co-treated with 4-(5-benzo(1,3)dioxol-5-yl-4-pyridin-2-yl-1H-imidazol-2-yl)benzamide] results in increased expression of ID4 mRNA (PMID 27188386)
- [NOG protein co-treated with belinostat co-treated with dorsomorphin co-treated with 4-(5-benzo(1,3)dioxol-5-yl-4-pyridin-2-yl-1H-imidazol-2-yl)benzamide] results in increased expression of IDH3A mRNA (PMID 27188386)
- [NOG protein co-treated with entinostat co-treated with dorsomorphin co-treated with 4-(5-benzo(1,3)dioxol-5-yl-4-pyridin-2-yl-1H-imidazol-2-yl)benzamide] results in increased expression of IDH3A mRNA (PMID 27188386)
- [NOG protein co-treated with mercuric bromide co-treated with dorsomorphin co-treated with 4-(5-benzo(1,3)dioxol-5-yl-4-pyridin-2-yl-1H-imidazol-2-yl)benzamide] results in increased expression of IDH3A mRNA (PMID 27188386)
- [NOG protein co-treated with Panobinostat co-treated with dorsomorphin co-treated with 4-(5-benzo(1,3)dioxol-5-yl-4-pyridin-2-yl-1H-imidazol-2-yl)benzamide] results in increased expression of IDH3A mRNA (PMID 27188386)
- [NOG protein co-treated with Phenylmercuric Acetate co-treated with dorsomorphin co-treated with 4-(5-benzo(1,3)dioxol-5-yl-4-pyridin-2-yl-1H-imidazol-2-yl)benzamide] results in increased expression of IDH3A mRNA (PMID 27188386)
- [NOG protein co-treated with Valproic Acid co-treated with dorsomorphin co-treated with 4-(5-benzo(1,3)dioxol-5-yl-4-pyridin-2-yl-1H-imidazol-2-yl)benzamide] results in increased expression of IDH3A mRNA (PMID 27188386)
- [NOG protein co-treated with belinostat co-treated with dorsomorphin co-treated with 4-(5-benzo(1,3)dioxol-5-yl-4-pyridin-2-yl-1H-imidazol-2-yl)benzamide] results in increased expression of IDO1 mRNA (PMID 27188386)
- [NOG protein co-treated with entinostat co-treated with dorsomorphin co-treated with 4-(5-benzo(1,3)dioxol-5-yl-4-pyridin-2-yl-1H-imidazol-2-yl)benzamide] results in increased expression of IDO1 mRNA (PMID 27188386)
- [NOG protein co-treated with mercuric bromide co-treated with dorsomorphin co-treated with 4-(5-benzo(1,3)dioxol-5-yl-4-pyridin-2-yl-1H-imidazol-2-yl)benzamide] results in increased expression of IDS mRNA (PMID 27188386)
- [NOG protein co-treated with methylmercuric chloride co-treated with dorsomorphin co-treated with 4-(5-benzo(1,3)dioxol-5-yl-4-pyridin-2-yl-1H-imidazol-2-yl)benzamide] results in increased expression of IDS mRNA (PMID 27188386)
- [NOG protein co-treated with Phenylmercuric Acetate co-treated with dorsomorphin co-treated with 4-(5-benzo(1,3)dioxol-5-yl-4-pyridin-2-yl-1H-imidazol-2-yl)benzamide] results in increased expression of IDS mRNA (PMID 27188386)
- [NOG protein co-treated with trichostatin A co-treated with dorsomorphin co-treated with 4-(5-benzo(1,3)dioxol-5-yl-4-pyridin-2-yl-1H-imidazol-2-yl)benzamide] results in increased expression of IDS mRNA (PMID 27188386)
- [NOG protein co-treated with Valproic Acid co-treated with dorsomorphin co-treated with 4-(5-benzo(1,3)dioxol-5-yl-4-pyridin-2-yl-1H-imidazol-2-yl)benzamide] results in increased expression of IDS mRNA (PMID 27188386)
- [NOG protein co-treated with p-Chloromercuribenzoic Acid co-treated with dorsomorphin co-treated with 4-(5-benzo(1,3)dioxol-5-yl-4-pyridin-2-yl-1H-imidazol-2-yl)benzamide] results in increased expression of IER2 mRNA (PMID 27188386)
- [NOG protein co-treated with mercuric bromide co-treated with dorsomorphin co-treated with 4-(5-benzo(1,3)dioxol-5-yl-4-pyridin-2-yl-1H-imidazol-2-yl)benzamide] results in increased expression of IER3 mRNA (PMID 27188386)
- [NOG protein co-treated with methylmercuric chloride co-treated with dorsomorphin co-treated with 4-(5-benzo(1,3)dioxol-5-yl-4-pyridin-2-yl-1H-imidazol-2-yl)benzamide] results in increased expression of IER3 mRNA (PMID 27188386)
- [NOG protein co-treated with Panobinostat co-treated with dorsomorphin co-treated with 4-(5-benzo(1,3)dioxol-5-yl-4-pyridin-2-yl-1H-imidazol-2-yl)benzamide] results in increased expression of IER3 mRNA (PMID 27188386)
- [NOG protein co-treated with p-Chloromercuribenzoic Acid co-treated with dorsomorphin co-treated with 4-(5-benzo(1,3)dioxol-5-yl-4-pyridin-2-yl-1H-imidazol-2-yl)benzamide] results in increased expression of IER3 mRNA (PMID 27188386)
- [NOG protein co-treated with Phenylmercuric Acetate co-treated with dorsomorphin co-treated with 4-(5-benzo(1,3)dioxol-5-yl-4-pyridin-2-yl-1H-imidazol-2-yl)benzamide] results in increased expression of IER3 mRNA (PMID 27188386)
- [NOG protein co-treated with trichostatin A co-treated with dorsomorphin co-treated with 4-(5-benzo(1,3)dioxol-5-yl-4-pyridin-2-yl-1H-imidazol-2-yl)benzamide] results in increased expression of IER3 mRNA (PMID 27188386)
- [NOG protein co-treated with Vorinostat co-treated with dorsomorphin co-treated with 4-(5-benzo(1,3)dioxol-5-yl-4-pyridin-2-yl-1H-imidazol-2-yl)benzamide] results in increased expression of IER3 mRNA (PMID 27188386)
- [NOG protein co-treated with trichostatin A co-treated with dorsomorphin co-treated with 4-(5-benzo(1,3)dioxol-5-yl-4-pyridin-2-yl-1H-imidazol-2-yl)benzamide] results in increased expression of IER5 mRNA (PMID 27188386)
- [NOG protein co-treated with Phenylmercuric Acetate co-treated with dorsomorphin co-treated with 4-(5-benzo(1,3)dioxol-5-yl-4-pyridin-2-yl-1H-imidazol-2-yl)benzamide] results in increased expression of IER5L mRNA (PMID 27188386)
- [NOG protein co-treated with Phenylmercuric Acetate co-treated with dorsomorphin co-treated with 4-(5-benzo(1,3)dioxol-5-yl-4-pyridin-2-yl-1H-imidazol-2-yl)benzamide] results in increased expression of IFFO2 mRNA (PMID 27188386)
- [NOG protein co-treated with belinostat co-treated with dorsomorphin co-treated with 4-(5-benzo(1,3)dioxol-5-yl-4-pyridin-2-yl-1H-imidazol-2-yl)benzamide] results in increased expression of IFI16 mRNA (PMID 27188386)
- [NOG protein co-treated with mercuric bromide co-treated with dorsomorphin co-treated with 4-(5-benzo(1,3)dioxol-5-yl-4-pyridin-2-yl-1H-imidazol-2-yl)benzamide] results in increased expression of IFI16 mRNA (PMID 27188386)
- [NOG protein co-treated with methylmercuric chloride co-treated with dorsomorphin co-treated with 4-(5-benzo(1,3)dioxol-5-yl-4-pyridin-2-yl-1H-imidazol-2-yl)benzamide] results in decreased expression of IFI16 mRNA (PMID 27188386)
- [NOG protein co-treated with Panobinostat co-treated with dorsomorphin co-treated with 4-(5-benzo(1,3)dioxol-5-yl-4-pyridin-2-yl-1H-imidazol-2-yl)benzamide] results in increased expression of IFI16 mRNA (PMID 27188386)
- [NOG protein co-treated with Phenylmercuric Acetate co-treated with dorsomorphin co-treated with 4-(5-benzo(1,3)dioxol-5-yl-4-pyridin-2-yl-1H-imidazol-2-yl)benzamide] results in increased expression of IFI16 mRNA (PMID 27188386)
- [NOG protein co-treated with trichostatin A co-treated with dorsomorphin co-treated with 4-(5-benzo(1,3)dioxol-5-yl-4-pyridin-2-yl-1H-imidazol-2-yl)benzamide] results in increased expression of IFI16 mRNA (PMID 27188386)
- [NOG protein co-treated with Vorinostat co-treated with dorsomorphin co-treated with 4-(5-benzo(1,3)dioxol-5-yl-4-pyridin-2-yl-1H-imidazol-2-yl)benzamide] results in increased expression of IFI16 mRNA (PMID 27188386)
- [NOG protein co-treated with entinostat co-treated with dorsomorphin co-treated with 4-(5-benzo(1,3)dioxol-5-yl-4-pyridin-2-yl-1H-imidazol-2-yl)benzamide] results in increased expression of IFI30 mRNA (PMID 27188386)
- [NOG protein co-treated with Panobinostat co-treated with dorsomorphin co-treated with 4-(5-benzo(1,3)dioxol-5-yl-4-pyridin-2-yl-1H-imidazol-2-yl)benzamide] results in increased expression of IFI30 mRNA (PMID 27188386)
- [NOG protein co-treated with Valproic Acid co-treated with dorsomorphin co-treated with 4-(5-benzo(1,3)dioxol-5-yl-4-pyridin-2-yl-1H-imidazol-2-yl)benzamide] results in increased expression of IFI30 mRNA (PMID 27188386)
- [NOG protein co-treated with Valproic Acid co-treated with dorsomorphin co-treated with 4-(5-benzo(1,3)dioxol-5-yl-4-pyridin-2-yl-1H-imidazol-2-yl)benzamide] results in increased expression of IFI44L mRNA (PMID 27188386)
- [NOG protein co-treated with trichostatin A co-treated with dorsomorphin co-treated with 4-(5-benzo(1,3)dioxol-5-yl-4-pyridin-2-yl-1H-imidazol-2-yl)benzamide] results in increased expression of IFI6 mRNA (PMID 27188386)
- [NOG protein co-treated with Valproic Acid co-treated with dorsomorphin co-treated with 4-(5-benzo(1,3)dioxol-5-yl-4-pyridin-2-yl-1H-imidazol-2-yl)benzamide] results in increased expression of IFI6 mRNA (PMID 27188386)
- [NOG protein co-treated with Vorinostat co-treated with dorsomorphin co-treated with 4-(5-benzo(1,3)dioxol-5-yl-4-pyridin-2-yl-1H-imidazol-2-yl)benzamide] results in increased expression of IFI6 mRNA (PMID 27188386)
- [NOG protein co-treated with Phenylmercuric Acetate co-treated with dorsomorphin co-treated with 4-(5-benzo(1,3)dioxol-5-yl-4-pyridin-2-yl-1H-imidazol-2-yl)benzamide] results in decreased expression of IFIT1 mRNA (PMID 27188386)
- [NOG protein co-treated with Phenylmercuric Acetate co-treated with dorsomorphin co-treated with 4-(5-benzo(1,3)dioxol-5-yl-4-pyridin-2-yl-1H-imidazol-2-yl)benzamide] results in increased expression of IFIT3 mRNA (PMID 27188386)
- [NOG protein co-treated with trichostatin A co-treated with dorsomorphin co-treated with 4-(5-benzo(1,3)dioxol-5-yl-4-pyridin-2-yl-1H-imidazol-2-yl)benzamide] results in increased expression of IFIT3 mRNA (PMID 27188386)
- [NOG protein co-treated with Valproic Acid co-treated with dorsomorphin co-treated with 4-(5-benzo(1,3)dioxol-5-yl-4-pyridin-2-yl-1H-imidazol-2-yl)benzamide] results in increased expression of IFIT5 mRNA (PMID 27188386)
- [NOG protein co-treated with belinostat co-treated with dorsomorphin co-treated with 4-(5-benzo(1,3)dioxol-5-yl-4-pyridin-2-yl-1H-imidazol-2-yl)benzamide] results in increased expression of IFITM1 mRNA (PMID 27188386)
- [NOG protein co-treated with entinostat co-treated with dorsomorphin co-treated with 4-(5-benzo(1,3)dioxol-5-yl-4-pyridin-2-yl-1H-imidazol-2-yl)benzamide] results in increased expression of IFITM1 mRNA (PMID 27188386)
- [NOG protein co-treated with Panobinostat co-treated with dorsomorphin co-treated with 4-(5-benzo(1,3)dioxol-5-yl-4-pyridin-2-yl-1H-imidazol-2-yl)benzamide] results in increased expression of IFITM1 mRNA (PMID 27188386)
- [NOG protein co-treated with Phenylmercuric Acetate co-treated with dorsomorphin co-treated with 4-(5-benzo(1,3)dioxol-5-yl-4-pyridin-2-yl-1H-imidazol-2-yl)benzamide] results in decreased expression of IFITM1 mRNA (PMID 27188386)
- [NOG protein co-treated with trichostatin A co-treated with dorsomorphin co-treated with 4-(5-benzo(1,3)dioxol-5-yl-4-pyridin-2-yl-1H-imidazol-2-yl)benzamide] results in increased expression of IFITM1 mRNA (PMID 27188386)
- [NOG protein co-treated with entinostat co-treated with dorsomorphin co-treated with 4-(5-benzo(1,3)dioxol-5-yl-4-pyridin-2-yl-1H-imidazol-2-yl)benzamide] results in increased expression of IFITM3 mRNA (PMID 27188386)
- [NOG protein co-treated with mercuric bromide co-treated with dorsomorphin co-treated with 4-(5-benzo(1,3)dioxol-5-yl-4-pyridin-2-yl-1H-imidazol-2-yl)benzamide] results in increased expression of IFRD1 mRNA (PMID 27188386)
- [NOG protein co-treated with p-Chloromercuribenzoic Acid co-treated with dorsomorphin co-treated with 4-(5-benzo(1,3)dioxol-5-yl-4-pyridin-2-yl-1H-imidazol-2-yl)benzamide] results in increased expression of IFRD1 mRNA (PMID 27188386)
- [NOG protein co-treated with Phenylmercuric Acetate co-treated with dorsomorphin co-treated with 4-(5-benzo(1,3)dioxol-5-yl-4-pyridin-2-yl-1H-imidazol-2-yl)benzamide] results in increased expression of IFRD1 mRNA (PMID 27188386)
- [NOG protein co-treated with Phenylmercuric Acetate co-treated with dorsomorphin co-treated with 4-(5-benzo(1,3)dioxol-5-yl-4-pyridin-2-yl-1H-imidazol-2-yl)benzamide] results in decreased expression of IFT140 mRNA (PMID 27188386)
- [NOG protein co-treated with Phenylmercuric Acetate co-treated with dorsomorphin co-treated with 4-(5-benzo(1,3)dioxol-5-yl-4-pyridin-2-yl-1H-imidazol-2-yl)benzamide] results in increased expression of IFT20 mRNA (PMID 27188386)
- [NOG protein co-treated with Panobinostat co-treated with dorsomorphin co-treated with 4-(5-benzo(1,3)dioxol-5-yl-4-pyridin-2-yl-1H-imidazol-2-yl)benzamide] results in decreased expression of IFT25 mRNA (PMID 27188386)
- [NOG protein co-treated with entinostat co-treated with dorsomorphin co-treated with 4-(5-benzo(1,3)dioxol-5-yl-4-pyridin-2-yl-1H-imidazol-2-yl)benzamide] results in decreased expression of IFT57 mRNA (PMID 27188386)
- [NOG protein co-treated with mercuric bromide co-treated with dorsomorphin co-treated with 4-(5-benzo(1,3)dioxol-5-yl-4-pyridin-2-yl-1H-imidazol-2-yl)benzamide] results in decreased expression of IFT57 mRNA (PMID 27188386)
- [NOG protein co-treated with Phenylmercuric Acetate co-treated with dorsomorphin co-treated with 4-(5-benzo(1,3)dioxol-5-yl-4-pyridin-2-yl-1H-imidazol-2-yl)benzamide] results in decreased expression of IFT57 mRNA (PMID 27188386)
- [NOG protein co-treated with Valproic Acid co-treated with dorsomorphin co-treated with 4-(5-benzo(1,3)dioxol-5-yl-4-pyridin-2-yl-1H-imidazol-2-yl)benzamide] results in decreased expression of IFT57 mRNA (PMID 27188386)
- [NOG protein co-treated with p-Chloromercuribenzoic Acid co-treated with dorsomorphin co-treated with 4-(5-benzo(1,3)dioxol-5-yl-4-pyridin-2-yl-1H-imidazol-2-yl)benzamide] results in decreased expression of IFT70A mRNA (PMID 27188386)
- [NOG protein co-treated with trichostatin A co-treated with dorsomorphin co-treated with 4-(5-benzo(1,3)dioxol-5-yl-4-pyridin-2-yl-1H-imidazol-2-yl)benzamide] results in decreased expression of IFT74 mRNA (PMID 27188386)
- [NOG protein co-treated with Valproic Acid co-treated with dorsomorphin co-treated with 4-(5-benzo(1,3)dioxol-5-yl-4-pyridin-2-yl-1H-imidazol-2-yl)benzamide] results in decreased expression of IFT74 mRNA (PMID 27188386)
- [NOG protein co-treated with Panobinostat co-treated with dorsomorphin co-treated with 4-(5-benzo(1,3)dioxol-5-yl-4-pyridin-2-yl-1H-imidazol-2-yl)benzamide] results in increased expression of IGDCC3 mRNA (PMID 27188386)
- [NOG protein co-treated with p-Chloromercuribenzoic Acid co-treated with dorsomorphin co-treated with 4-(5-benzo(1,3)dioxol-5-yl-4-pyridin-2-yl-1H-imidazol-2-yl)benzamide] results in decreased expression of IGDCC3 mRNA (PMID 27188386)
- [NOG protein co-treated with trichostatin A co-treated with dorsomorphin co-treated with 4-(5-benzo(1,3)dioxol-5-yl-4-pyridin-2-yl-1H-imidazol-2-yl)benzamide] results in increased expression of IGDCC3 mRNA (PMID 27188386)
- [NOG protein co-treated with trichostatin A co-treated with dorsomorphin co-treated with 4-(5-benzo(1,3)dioxol-5-yl-4-pyridin-2-yl-1H-imidazol-2-yl)benzamide] results in decreased expression of IGDCC4 mRNA (PMID 27188386)
- [NOG protein co-treated with Valproic Acid co-treated with dorsomorphin co-treated with 4-(5-benzo(1,3)dioxol-5-yl-4-pyridin-2-yl-1H-imidazol-2-yl)benzamide] results in decreased expression of IGDCC4 mRNA (PMID 27188386)
- [NOG protein co-treated with methylmercuric chloride co-treated with dorsomorphin co-treated with 4-(5-benzo(1,3)dioxol-5-yl-4-pyridin-2-yl-1H-imidazol-2-yl)benzamide] results in increased expression of IGF1R mRNA (PMID 27188386)
- [NOG protein co-treated with Valproic Acid co-treated with dorsomorphin co-treated with 4-(5-benzo(1,3)dioxol-5-yl-4-pyridin-2-yl-1H-imidazol-2-yl)benzamide] results in increased expression of IGF1R mRNA (PMID 27188386)
- [NOG protein co-treated with entinostat co-treated with dorsomorphin co-treated with 4-(5-benzo(1,3)dioxol-5-yl-4-pyridin-2-yl-1H-imidazol-2-yl)benzamide] results in increased expression of IGF2BP1 mRNA (PMID 27188386)
- [NOG protein co-treated with trichostatin A co-treated with dorsomorphin co-treated with 4-(5-benzo(1,3)dioxol-5-yl-4-pyridin-2-yl-1H-imidazol-2-yl)benzamide] results in decreased expression of IGF2BP3 mRNA (PMID 27188386)
- [NOG protein co-treated with Vorinostat co-treated with dorsomorphin co-treated with 4-(5-benzo(1,3)dioxol-5-yl-4-pyridin-2-yl-1H-imidazol-2-yl)benzamide] results in decreased expression of IGF2BP3 mRNA (PMID 27188386)
- [NOG protein co-treated with Phenylmercuric Acetate co-treated with dorsomorphin co-treated with 4-(5-benzo(1,3)dioxol-5-yl-4-pyridin-2-yl-1H-imidazol-2-yl)benzamide] results in increased expression of IGF2R mRNA (PMID 27188386)
- [NOG protein co-treated with Valproic Acid co-treated with dorsomorphin co-treated with 4-(5-benzo(1,3)dioxol-5-yl-4-pyridin-2-yl-1H-imidazol-2-yl)benzamide] results in increased expression of IGFBP2 mRNA (PMID 27188386)
- [NOG protein co-treated with entinostat co-treated with dorsomorphin co-treated with 4-(5-benzo(1,3)dioxol-5-yl-4-pyridin-2-yl-1H-imidazol-2-yl)benzamide] results in decreased expression of IGFBP3 mRNA (PMID 27188386)
- [NOG protein co-treated with mercuric bromide co-treated with dorsomorphin co-treated with 4-(5-benzo(1,3)dioxol-5-yl-4-pyridin-2-yl-1H-imidazol-2-yl)benzamide] results in decreased expression of IGFBP3 mRNA (PMID 27188386)
- [NOG protein co-treated with p-Chloromercuribenzoic Acid co-treated with dorsomorphin co-treated with 4-(5-benzo(1,3)dioxol-5-yl-4-pyridin-2-yl-1H-imidazol-2-yl)benzamide] results in decreased expression of IGFBP3 mRNA (PMID 27188386)
- [NOG protein co-treated with entinostat co-treated with dorsomorphin co-treated with 4-(5-benzo(1,3)dioxol-5-yl-4-pyridin-2-yl-1H-imidazol-2-yl)benzamide] results in decreased expression of IGFBP5 mRNA (PMID 27188386)
- [NOG protein co-treated with p-Chloromercuribenzoic Acid co-treated with dorsomorphin co-treated with 4-(5-benzo(1,3)dioxol-5-yl-4-pyridin-2-yl-1H-imidazol-2-yl)benzamide] results in decreased expression of IGFBP5 mRNA (PMID 27188386)
- [NOG protein co-treated with trichostatin A co-treated with dorsomorphin co-treated with 4-(5-benzo(1,3)dioxol-5-yl-4-pyridin-2-yl-1H-imidazol-2-yl)benzamide] results in decreased expression of IGFBP5 mRNA (PMID 27188386)
- [NOG protein co-treated with mercuric bromide co-treated with dorsomorphin co-treated with 4-(5-benzo(1,3)dioxol-5-yl-4-pyridin-2-yl-1H-imidazol-2-yl)benzamide] results in increased expression of IGFBP6 mRNA (PMID 27188386)
- [NOG protein co-treated with Phenylmercuric Acetate co-treated with dorsomorphin co-treated with 4-(5-benzo(1,3)dioxol-5-yl-4-pyridin-2-yl-1H-imidazol-2-yl)benzamide] results in increased expression of IGFBP6 mRNA (PMID 27188386)
- [NOG protein co-treated with entinostat co-treated with dorsomorphin co-treated with 4-(5-benzo(1,3)dioxol-5-yl-4-pyridin-2-yl-1H-imidazol-2-yl)benzamide] results in increased expression of IGFBP7 mRNA (PMID 27188386)
- [NOG protein co-treated with mercuric bromide co-treated with dorsomorphin co-treated with 4-(5-benzo(1,3)dioxol-5-yl-4-pyridin-2-yl-1H-imidazol-2-yl)benzamide] results in increased expression of IGFBP7 mRNA (PMID 27188386)
- [NOG protein co-treated with Panobinostat co-treated with dorsomorphin co-treated with 4-(5-benzo(1,3)dioxol-5-yl-4-pyridin-2-yl-1H-imidazol-2-yl)benzamide] results in increased expression of IGFBP7 mRNA (PMID 27188386)
- [NOG protein co-treated with Phenylmercuric Acetate co-treated with dorsomorphin co-treated with 4-(5-benzo(1,3)dioxol-5-yl-4-pyridin-2-yl-1H-imidazol-2-yl)benzamide] results in increased expression of IGFBP7 mRNA (PMID 27188386)
- [NOG protein co-treated with trichostatin A co-treated with dorsomorphin co-treated with 4-(5-benzo(1,3)dioxol-5-yl-4-pyridin-2-yl-1H-imidazol-2-yl)benzamide] results in increased expression of IGFBP7 mRNA (PMID 27188386)
- [NOG protein co-treated with Valproic Acid co-treated with dorsomorphin co-treated with 4-(5-benzo(1,3)dioxol-5-yl-4-pyridin-2-yl-1H-imidazol-2-yl)benzamide] results in increased expression of IGFBP7 mRNA (PMID 27188386)
- [NOG protein co-treated with entinostat co-treated with dorsomorphin co-treated with 4-(5-benzo(1,3)dioxol-5-yl-4-pyridin-2-yl-1H-imidazol-2-yl)benzamide] results in increased expression of IGFBPL1 mRNA (PMID 27188386)
- [NOG protein co-treated with Valproic Acid co-treated with dorsomorphin co-treated with 4-(5-benzo(1,3)dioxol-5-yl-4-pyridin-2-yl-1H-imidazol-2-yl)benzamide] results in increased expression of IGFBPL1 mRNA (PMID 27188386)
